Relations of Homo sapiens 4-methoxyestrone in Recon X, through Pathway Commons
These relations were computed from reaction records, so a cited paper may support only one of the underlying steps.

4-methoxyestrone is produced from 4-hydroxyestrone [PMID 9380738, 11559542]; S-adenosyl-L-methionine [PMID 9380738, 11559542].
4-methoxyestrone is used to produce 4-hydroxyestrone [PMID 9380738, 11559542]; S-adenosyl-L-methionine [PMID 9380738, 11559542].
4-methoxyestrone reacts with S-adenosyl-L-homocysteine [PMID 9380738, 11559542].